Pathway figure: From nematode to Nobel: How community-shared resources fueled the rise of Caenorhabditis elegans as a research organism
Paper: From nematode to Nobel: How community-shared resources fueled the rise of Caenorhabditis elegans as a research organism. Victor R. Ambros, et al. Proc Natl Acad Sci U S A. 2025 Nov 24;122(48). PMC12685049, F2
Candidate Caenorhabditis elegans genes, from OCR of the figure and alias matching: egl-1, ced-9, ced-4, ced-3, psr-1, ced-5, ced-2, ced-12, ced-8, ced-1, ced-6, ced-7, ced-10

Caption: A conserved pathway for programmed cell death occurs in four steps: identify the victim, make the kill, get rid of the body, and destroy the evidence
